RHEA:49068: 25-hydroxy-24-oxocalciol + 2 reduced [adrenodoxin] + O2 + 2 H(+) = (1S)-1,25-dihydroxy-24-oxocalciol + 2 oxidized [adrenodoxin] + H2O

Left side:
- 25-hydroxy-24-oxocalciol: CHEBI:47805; formula C27H42O3, charge 0; SMILES C=C1CC[C@H](O)C/C1=C/C=C1\CCC[C@]2(C)[C@@H]([C@H](C)CCC(=O)C(C)(C)O)CC[C@@H]12
- O2 [dioxygen]: CHEBI:15379; formula O2, charge 0; SMILES O=O
- 2 x reduced [adrenodoxin]: GENERIC:9998; reactive part [2Fe-2S](1+) (CHEBI:33738)
- 2 x H(+) [hydron]: CHEBI:15378; formula H, charge 1; SMILES [H+]
Right side:
- (1S)-1,25-dihydroxy-24-oxocalciol: CHEBI:47812; formula C27H42O4, charge 0; SMILES C=C1/C(=C\C=C2/CCC[C@]3(C)[C@@H]([C@H](C)CCC(=O)C(C)(C)O)CC[C@@H]23)C[C@@H](O)C[C@@H]1O
- H2O [water]: CHEBI:15377; formula H2O, charge 0; SMILES O
- 2 x oxidized [adrenodoxin]: GENERIC:9999; reactive part [2Fe-2S](2+) (CHEBI:33737)
Reaction SMILES (left to right): [H][C@@]12CC[C@]([H])([C@H](C)CCC(=O)C(C)(C)O)[C@@]1(C)CCC/C2=C\C=C1\C[C@@H](O)CCC1=C.S1[Fe]S[Fe+]1.S1[Fe]S[Fe+]1.O=O.[H+].[H+]>>[H][C@@]12CC[C@]([H])([C@H](C)CCC(=O)C(C)(C)O)[C@@]1(C)CCC/C2=C\C=C1\C[C@@H](O)C[C@H](O)C1=C.S1[Fe+]S[Fe+]1.S1[Fe+]S[Fe+]1.[H]O[H]
Status: approved, chemically balanced.

Enzymes curated in Swiss-Prot (2 proteins, 2 organisms):
- Homo sapiens (Human): CYP27B1, 25-hydroxyvitamin D-1 alpha hydroxylase, mitochondrial (O15528; physiological direction left-to-right; experimental; PMID:22862690)
- Mus musculus (Mouse): Cyp27b1, 25-hydroxyvitamin D-1 alpha hydroxylase, mitochondrial (O35084; physiological direction left-to-right; by similarity)

Literature: PMID:22862690
